prostaglandin B1
Danio rerio, Comparative Toxicogenomics Database, MeSH C034467

Effects on cell and tissue processes:
- [[Cadmium co-treated with [Polypropylenes results in increased abundance of Microplastics]] affects metabolic process] which results in increased abundance of prostaglandin B1, in Intestines (PMID 39288879)
